EC 2.3.1.22: 2-acylglycerol O-acyltransferase (BRENDA) (part 3 of 3)
Reaction: acyl-CoA + 2-acylglycerol = CoA + diacylglycerol

Mochida, T.; Take, K.; Maki, T.; Nakakariya, M.; Adachi, R.; Sato, K.; Kitazaki, T.; Takekawa, S. Inhibition of MGAT2 modulates fat-induced gut peptide release and fat intake in normal mice and ameliorates obesity and diabetes in ob/ob mice fed on a high-fat diet (2020), FEBS Open Bio, 10, 316-326 .
Organisms: Homo sapiens, Mus musculus
Protein: MOGAT2 (Q3SYC2) [Homo sapiens]; Mogat2 (Q80W94) [Mus musculus]
Inhibitors (-): (1r,4r)-4-([[(3,3,4,4,4-pentafluoro-2-methylbutan-2-yl)oxy]carbonyl]amino)cyclohexyl 5-[(4-chloro-2,6-difluorophenyl)sulfamoyl]-7-(2-oxopyrrolidin-1-yl)-2,3-dihydro-1H-indole-1-carboxylate (compound shows strong selectivity for MGAT2 over DGAT1, DGAT2 and ACAT1) [Homo sapiens]; (1r,4r)-4-([[(3,3,4,4,4-pentafluoro-2-methylbutan-2-yl)oxy]carbonyl]amino)cyclohexyl 5-[(4-chloro-2,6-difluorophenyl)sulfamoyl]-7-(2-oxopyrrolidin-1-yl)-2,3-dihydro-1H-indole-1-carboxylate (compound inhibits elevation of plasma triglyceride in mice challenged with an oil-supplemented liquid meal. Oil challenge stimulates the secretion of hormones peptide tyrosine-tyrosine and glucagon-like peptide-1 into the bloodstream, and these responses are augmented in mice pretreated with the inhibitor. Administration of the compound to high-fat diet-fed ob/ob mice for 5 weeks suppresses food intake and body weight gain and inhibits elevation of glycated hemoglobin) [Mus musculus]
IC50: 0.00000085 mM for (1r,4r)-4-([[(3,3,4,4,4-pentafluoro-2-methylbutan-2-yl)oxy]carbonyl]amino)cyclohexyl 5-[(4-chloro-2,6-difluorophenyl)sulfamoyl]-7-(2-oxopyrrolidin-1-yl)-2,3-dihydro-1H-indole-1-carboxylate (pH not specified in the publication, temperature not specified in the publication) [Mus musculus]; 0.0000081 mM for (1r,4r)-4-([[(3,3,4,4,4-pentafluoro-2-methylbutan-2-yl)oxy]carbonyl]amino)cyclohexyl 5-[(4-chloro-2,6-difluorophenyl)sulfamoyl]-7-(2-oxopyrrolidin-1-yl)-2,3-dihydro-1H-indole-1-carboxylate (pH not specified in the publication, temperature not specified in the publication) [Homo sapiens]

Liss, K.H.H.; Lutkewitte, A.J.; Pietka, T.; Finck, B.N.; Franczyk, M.; Yoshino, J.; Klein, S.; Hall, A.M. Metabolic importance of adipose tissue monoacylglycerol acyltransferase 1 in mice and humans (2018), J. Lipid Res., 59, 1630-1639 .
Organisms: Homo sapiens, Mus musculus
Protein: MOGAT1 (Q96PD6) (isoform Mogat1) [Homo sapiens]; Mogat1 (Q91ZV4) [Mus musculus]
Function: physiological function (MGAT1 expression is reduced in physiologic contexts where lipolysis is high. Knockdown or knockout of MGAT1 in adipocytes leads to higher rates of basal adipocyte lipolysis) [Mus musculus]
Expression: up-regulated (expression of MGAT1 is robustly induced during adipocyte differentiation and its expression is suppressed in fat of genetically-obese mice) [Mus musculus]; up-regulated (expression of MGAT1 is robustly induced during adipocyte differentiation and its expression is suppressed in metabolically abnormal obese human subjects) [Homo sapiens]
Source tissue: adipocyte [Mus musculus, Homo sapiens]
Application: medicine (expression of MGAT1 is robustly induced during adipocyte differentiation and its expression is suppressed in fat of genetically-obese mice) [Mus musculus]; medicine (expression of MGAT1 is robustly induced during adipocyte differentiation and its expression is suppressed in metabolically abnormal obese human subjects) [Homo sapiens]
Names used: MGAT1 [Mus musculus, Homo sapiens]; MOGAT1 [Mus musculus, Homo sapiens]

BRENDA reference 757379
Organisms: Mus musculus
Protein: Mogat1 (Q91ZV4)
Function: physiological function (hepatic expression of Mogat1 is significantly increased in the liver of fasted mice compared with mice given ad libitum access to food. Basal and fasting-induced expression of Mogat1 is markedly diminished in the liver of mice lacking the transcription factor PPARalpha. Suppressing Mogat1 expression in liver and adipose tissue with antisense oligonucleotides reduces hepatic MGAT activity and triglyceride content compared with fasted controls. The expression of many other PPARalpha target genes and PPARalpha activity is also decreased in mice given Mogat1 antisense oligonucleotides)
Expression: down-regulated (basal and fasting-induced expression of Mogat1 is markedly diminished in the liver of mice lacking the transcription factor PPARalpha); up-regulated (hepatic expression of Mogat1 is significantly increased in the liver of fasted mice compared with mice given ad libitum access to food)
Source tissue: liver
Names used: MOGAT1

Devasthale, P.; Cheng, D. Monoacylglycerol acyltransferase 2 (MGAT2) inhibitors for the treatment of metabolic diseases and nonalcoholic steatohepatitis (NASH) (2018), J. Med. Chem., 61, 9879-9888 .
Organisms: Homo sapiens, Mus musculus
Protein: MOGAT2 (Q3SYC2) [Homo sapiens]; Mogat2 (Q80W94) [Mus musculus]
Inhibitors (-): (1S)-4'-(2-cyclopropyl-3H-pyrrol-4-yl)-5'-(5-oxo-4,5-dihydro-1,2,4-oxadiazol-3-yl)-5-(4,4,4-trifluorobutoxy)-2,3-dihydro-1'H-spiro[indene-1,2'-pyridin]-6'(3'H)-one (MGAT2 inhibitor for the treatment of metabolic diseases and nonalcoholic steatohepatitis) [Homo sapiens]; (3R)-N-(2,4-difluorophenyl)-3-ethyl-3-methyl-2,5-dioxo-2,3,4,5-tetrahydro-1H-1,4-benzodiazepine-7-sulfonamide (MGAT2 inhibitor for the treatment of metabolic diseases and nonalcoholic steatohepatitis) [Homo sapiens, Mus musculus]; (6S)-4-(4-methylphenyl)-2-oxo-N-[4-(1H-tetrazol-5-yl)phenyl]-6-[4-(4,4,4-trifluorobutoxy)phenyl]-6-(trifluoromethyl)-1,2,5,6-tetrahydropyridine-3-carboxamide (MGAT2 inhibitor for the treatment of metabolic diseases and nonalcoholic steatohepatitis) [Homo sapiens]; (6S)-4-(5-cyclopropyl-1,3-thiazol-2-yl)-6-[2-fluoro-4-(4,4,4-trifluorobutoxy)phenyl]-3-(5-oxo-4,5-dihydro-1H-tetrazol-1-yl)-6-(trifluoromethyl)-5,6-dihydropyridin-2(1H)-one (MGAT2 inhibitor for the treatment of metabolic diseases and nonalcoholic steatohepatitis) [Homo sapiens]; (6S)-4-(5-cyclopropylthiophen-2-yl)-3-(2,5-dihydro-1H-tetrazol-5-yl)-6-[2-fluoro-4-(4,4,4-trifluorobutoxy)phenyl]-6-(trifluoromethyl)-5,6-dihydropyridin-2(1H)-one (MGAT2 inhibitor for the treatment of metabolic diseases and nonalcoholic steatohepatitis) [Homo sapiens]; (6S)-4-[4-(difluoromethyl)phenyl]-6-[2-fluoro-4-[(6,6,6-trifluorohexyl)oxy]phenyl]-N-(methanesulfonyl)-2-oxo-6-(trifluoromethyl)-1,2,5,6-tetrahydropyridine-3-carboxamide (MGAT2 inhibitor for the treatment of metabolic diseases and nonalcoholic steatohepatitis) [Homo sapiens]; 1-[5-[(4-methoxyanilino)sulfanyl]-2-methylphenyl]-3-phenoxypropan-2-one (MGAT2 inhibitor for the treatment of metabolic diseases and nonalcoholic steatohepatitis) [Homo sapiens]; 2-(cyclobutylsulfanyl)-3-phenyl-6-[([5-[4-(trifluoromethyl)phenoxy]pentyl]amino)acetyl]-5,6,7,8-tetrahydropyrido[4,3-d]pyrimidin-4(3H)-one (MGAT2 inhibitor for the treatment of metabolic diseases and nonalcoholic steatohepatitis) [Homo sapiens]; 2-(cyclobutylsulfanyl)-6-(3-[[(2,3-dihydro-1,4-benzodioxin-2-yl)methyl]amino]propanoyl)-3-phenyl-5,6,7,8-tetrahydropyrido[4,3-d]pyrimidin-4(3H)-one (MGAT2 inhibitor for the treatment of metabolic diseases and nonalcoholic steatohepatitis) [Homo sapiens]; 2-(cyclobutylsulfanyl)-6-(3-[[(2,3-dihydro-1H-inden-2-yl)methyl]amino]propanoyl)-3-phenyl-5,6,7,8-tetrahydropyrido[4,3-d]pyrimidin-4(3H)-one (MGAT2 inhibitor for the treatment of metabolic diseases and nonalcoholic steatohepatitis) [Homo sapiens]; 2-[(1R)-1-(3,5-difluorophenyl)ethyl]-N-[3-(pyrrolidine-1-carbonyl)-1,2,4-oxadiazol-5-yl]-1,2,3,4-tetrahydroisoquinoline-7-sulfonamide (MGAT2 inhibitor for the treatment of metabolic diseases and nonalcoholic steatohepatitis) [Homo sapiens]; 2-[2-(4-tert-butylphenyl)ethyl]-N-(4-fluorophenyl)-1,2,3,4-tetrahydroisoquinoline-6-sulfonamide (MGAT2 inhibitor for the treatment of metabolic diseases and nonalcoholic steatohepatitis) [Homo sapiens, Mus musculus]; 2-[2-(4-tert-butylphenyl)ethyl]-N-[4-(3-cyclopentylpropyl)-2-fluorophenyl]-1,2,3,4-tetrahydroisoquinoline-6-sulfonamide (MGAT2 inhibitor for the treatment of metabolic diseases and nonalcoholic steatohepatitis) [Homo sapiens, Mus musculus]; 3-(2,5-dihydro-1H-tetrazol-5-yl)-4-(5-ethylthiophen-2-yl)-6-[4-[(6,6,6-trifluorohexyl)oxy]-2-(trifluoromethyl)phenyl]pyridin-2(1H)-one (MGAT2 inhibitor for the treatment of metabolic diseases and nonalcoholic steatohepatitis) [Homo sapiens]; 3-ethyl-3-methyl-2,5-dioxo-N-phenyl-2,3,4,5-tetrahydro-1H-1,4-benzodiazepine-7-sulfonamide (MGAT2 inhibitor for the treatment of metabolic diseases and nonalcoholic steatohepatitis) [Homo sapiens, Mus musculus]; 3-phenyl-2-[[(pyridin-3-yl)methyl]sulfanyl]-6-[5-(trifluoromethyl)-3a,4,5,6,7,7a-hexahydro-1H-benzimidazol-2-yl]-5,6,7,8-tetrahydropyrido[4,3-d]pyrimidin-4(3H)-one (MGAT2 inhibitor for the treatment of metabolic diseases and nonalcoholic steatohepatitis) [Homo sapiens]; 5-[(2,4-difluorophenyl)sulfamoyl]-7-(2-oxopyrrolidin-1-yl)-N-[4-(trifluoromethyl)phenyl]-2,3-dihydro-1H-indole-1-carboxamide (MGAT2 inhibitor for the treatment of metabolic diseases and nonalcoholic steatohepatitis) [Homo sapiens]
Inhibitors (-): 7-(4,6-di-tert-butylpyrimidin-2-yl)-3-[4-(trifluoromethoxy)phenyl]-5,6,7,8-tetrahydro[1,2,4]triazolo[4,3-a]pyrazine (MGAT2 inhibitor for the treatment of metabolic diseases and nonalcoholic steatohepatitis) [Homo sapiens]; 9-chloro-N-(2,4-difluorophenyl)-3-ethyl-3-methyl-2,5-dioxo-2,3,4,5-tetrahydro-1H-1,4-benzodiazepine-7-sulfonamide (MGAT2 inhibitor for the treatment of metabolic diseases and nonalcoholic steatohepatitis) [Homo sapiens]; ethyl 3-[4-([3-[2-(cyclohexylsulfanyl)-4-oxo-3-phenyl-3,5,7,8-tetrahydropyrido[4,3-d]pyrimidine-6(4H)-carbonyl]azetidin-1-yl]methyl)phenyl]propanoate (MGAT2 inhibitor for the treatment of metabolic diseases and nonalcoholic steatohepatitis) [Homo sapiens]; N-(2,4-dichlorophenyl)-2-[[(4-methoxyphenyl)methyl]amino]-4-oxo-3-phenyl-3,5,7,8-tetrahydropyrido[4,3-d]pyrimidine-6(4H)-carboxamide (MGAT2 inhibitor for the treatment of metabolic diseases and nonalcoholic steatohepatitis) [Homo sapiens]; N-(4-chloro-2,6-difluorophenyl)-1-[5-[1-methyl-3-(trifluoromethyl)-1H-pyrazol-5-yl]pyrimidin-2-yl]-7-(2-oxopyrrolidin-1-yl)-2,3-dihydro-1H-indole-5-sulfonamide (MGAT2 inhibitor for the treatment of metabolic diseases and nonalcoholic steatohepatitis) [Homo sapiens]; N-[(1R)-1-(4-[[(2S)-2-(4-fluorophenyl)morpholin-4-yl]methyl]phenyl)ethyl]methanesulfonamide (MGAT2 inhibitor for the treatment of metabolic diseases and nonalcoholic steatohepatitis) [Homo sapiens]; N-[(1S)-1-[4-[(4-tert-butylpiperidin-1-yl)methyl]phenyl]-2,2,2-trifluoroethyl]methanesulfonamide (MGAT2 inhibitor for the treatment of metabolic diseases and nonalcoholic steatohepatitis) [Homo sapiens]; N-[(1S)-1-[4-[([[(3S)-2,3-dihydro[1,4]dioxino[2,3-b]pyridin-3-yl]methyl]amino)methyl]phenyl]2,2,2-trifluoroethyl]methanesulfonamide (MGAT2 inhibitor for the treatment of metabolic diseases and nonalcoholic steatohepatitis) [Homo sapiens]; N-[5-[(2,4-difluorophenyl)sulfamoyl]-1-(2-phenylethyl)-2,3-dihydro-1H-indol-7-yl]acetamide (MGAT2 inhibitor for the treatment of metabolic diseases and nonalcoholic steatohepatitis) [Homo sapiens]; N-[[(6'S)-5-(2-hydroxypropan-2-yl)-2'-oxo-6'-[4-(4,4,4-trifluorobutoxy)phenyl]-6'-(trifluoromethyl)-1',2',5',6'-tetrahydro[2,4'-bipyridin]-3'-yl]methyl]-2-(methanesulfonyl)acetamide (MGAT2 inhibitor for the treatment of metabolic diseases and nonalcoholic steatohepatitis) [Homo sapiens]
IC50: 0.0000002 mM for (6S)-4-(5-cyclopropylthiophen-2-yl)-3-(2,5-dihydro-1H-tetrazol-5-yl)-6-[2-fluoro-4-(4,4,4-trifluorobutoxy)phenyl]-6-(trifluoromethyl)-5,6-dihydropyridin-2(1H)-one (pH not specified in the publication, temperature not specified in the publication) [Homo sapiens]; 0.0000003 mM for 3-(2,5-dihydro-1H-tetrazol-5-yl)-4-(5-ethylthiophen-2-yl)-6-[4-[(6,6,6-trifluorohexyl)oxy]-2-(trifluoromethyl)phenyl]pyridin-2(1H)-one (pH not specified in the publication, temperature not specified in the publication) [Homo sapiens]; 0.00000038 mM for 2-(cyclobutylsulfanyl)-6-(3-[[(2,3-dihydro-1H-inden-2-yl)methyl]amino]propanoyl)-3-phenyl-5,6,7,8-tetrahydropyrido[4,3-d]pyrimidin-4(3H)-one (pH not specified in the publication, temperature not specified in the publication) [Homo sapiens]; 0.00000064 mM for 2-(cyclobutylsulfanyl)-3-phenyl-6-[([5-[4-(trifluoromethyl)phenoxy]pentyl]amino)acetyl]-5,6,7,8-tetrahydropyrido[4,3-d]pyrimidin-4(3H)-one (pH not specified in the publication, temperature not specified in the publication) [Homo sapiens]; 0.00000073 mM for N-[[(6'S)-5-(2-hydroxypropan-2-yl)-2'-oxo-6'-[4-(4,4,4-trifluorobutoxy)phenyl]-6'-(trifluoromethyl)-1',2',5',6'-tetrahydro[2,4'-bipyridin]-3'-yl]methyl]-2-(methanesulfonyl)acetamide (pH not specified in the publication, temperature not specified in the publication) [Homo sapiens]; 0.000001 mM for (1S)-4'-(2-cyclopropyl-3H-pyrrol-4-yl)-5'-(5-oxo-4,5-dihydro-1,2,4-oxadiazol-3-yl)-5-(4,4,4-trifluorobutoxy)-2,3-dihydro-1'H-spiro[indene-1,2'-pyridin]-6'(3'H)-one (pH not specified in the publication, temperature not specified in the publication) [Homo sapiens]; 0.000001 mM for (6S)-4-[4-(difluoromethyl)phenyl]-6-[2-fluoro-4-[(6,6,6-trifluorohexyl)oxy]phenyl]-N-(methanesulfonyl)-2-oxo-6-(trifluoromethyl)-1,2,5,6-tetrahydropyridine-3-carboxamide (pH not specified in the publication, temperature not specified in the publication) [Homo sapiens]; 0.000001 mM for N-[5-[(2,4-difluorophenyl)sulfamoyl]-1-(2-phenylethyl)-2,3-dihydro-1H-indol-7-yl]acetamide (pH not specified in the publication, temperature not specified in the publication) [Homo sapiens]; 0.0000011 mM for 2-(cyclobutylsulfanyl)-6-(3-[[(2,3-dihydro-1,4-benzodioxin-2-yl)methyl]amino]propanoyl)-3-phenyl-5,6,7,8-tetrahydropyrido[4,3-d]pyrimidin-4(3H)-one (pH not specified in the publication, temperature not specified in the publication) [Homo sapiens]; 0.0000016 mM for 2-[(1R)-1-(3,5-difluorophenyl)ethyl]-N-[3-(pyrrolidine-1-carbonyl)-1,2,4-oxadiazol-5-yl]-1,2,3,4-tetrahydroisoquinoline-7-sulfonamide (pH not specified in the publication, temperature not specified in the publication) [Homo sapiens]; 0.000002 mM for (6S)-4-(5-cyclopropyl-1,3-thiazol-2-yl)-6-[2-fluoro-4-(4,4,4-trifluorobutoxy)phenyl]-3-(5-oxo-4,5-dihydro-1H-tetrazol-1-yl)-6-(trifluoromethyl)-5,6-dihydropyridin-2(1H)-one (pH not specified in the publication, temperature not specified in the publication) [Homo sapiens]; 0.0000034 mM for 5-[(2,4-difluorophenyl)sulfamoyl]-7-(2-oxopyrrolidin-1-yl)-N-[4-(trifluoromethyl)phenyl]-2,3-dihydro-1H-indole-1-carboxamide (pH not specified in the publication, temperature not specified in the publication) [Homo sapiens]; 0.0000038 mM for N-[(1S)-1-[4-[([[(3S)-2,3-dihydro[1,4]dioxino[2,3-b]pyridin-3-yl]methyl]amino)methyl]phenyl]2,2,2-trifluoroethyl]methanesulfonamide (pH not specified in the publication, temperature not specified in the publication) [Homo sapiens]; 0.000004 mM for 2-[2-(4-tert-butylphenyl)ethyl]-N-[4-(3-cyclopentylpropyl)-2-fluorophenyl]-1,2,3,4-tetrahydroisoquinoline-6-sulfonamide (pH not specified in the publication, temperature not specified in the publication) [Mus musculus]; 0.000004 mM for ethyl 3-[4-([3-[2-(cyclohexylsulfanyl)-4-oxo-3-phenyl-3,5,7,8-tetrahydropyrido[4,3-d]pyrimidine-6(4H)-carbonyl]azetidin-1-yl]methyl)phenyl]propanoate (pH not specified in the publication, temperature not specified in the publication) [Homo sapiens]; 0.0000063 mM for (3R)-N-(2,4-difluorophenyl)-3-ethyl-3-methyl-2,5-dioxo-2,3,4,5-tetrahydro-1H-1,4-benzodiazepine-7-sulfonamide (pH not specified in the publication, temperature not specified in the publication) [Homo sapiens]
IC50: 0.000007 mM for (6S)-4-(4-methylphenyl)-2-oxo-N-[4-(1H-tetrazol-5-yl)phenyl]-6-[4-(4,4,4-trifluorobutoxy)phenyl]-6-(trifluoromethyl)-1,2,5,6-tetrahydropyridine-3-carboxamide (pH not specified in the publication, temperature not specified in the publication) [Homo sapiens]; 0.0000078 mM for N-(4-chloro-2,6-difluorophenyl)-1-[5-[1-methyl-3-(trifluoromethyl)-1H-pyrazol-5-yl]pyrimidin-2-yl]-7-(2-oxopyrrolidin-1-yl)-2,3-dihydro-1H-indole-5-sulfonamide (pH not specified in the publication, temperature not specified in the publication) [Homo sapiens]; 0.000009 mM for 9-chloro-N-(2,4-difluorophenyl)-3-ethyl-3-methyl-2,5-dioxo-2,3,4,5-tetrahydro-1H-1,4-benzodiazepine-7-sulfonamide (pH not specified in the publication, temperature not specified in the publication) [Homo sapiens]; 0.000019 mM for 7-(4,6-di-tert-butylpyrimidin-2-yl)-3-[4-(trifluoromethoxy)phenyl]-5,6,7,8-tetrahydro[1,2,4]triazolo[4,3-a]pyrazine (pH not specified in the publication, temperature not specified in the publication) [Homo sapiens]; 0.000028 mM for 2-[2-(4-tert-butylphenyl)ethyl]-N-[4-(3-cyclopentylpropyl)-2-fluorophenyl]-1,2,3,4-tetrahydroisoquinoline-6-sulfonamide (pH not specified in the publication, temperature not specified in the publication) [Homo sapiens]; 0.00005 mM for (3R)-N-(2,4-difluorophenyl)-3-ethyl-3-methyl-2,5-dioxo-2,3,4,5-tetrahydro-1H-1,4-benzodiazepine-7-sulfonamide (pH not specified in the publication, temperature not specified in the publication) [Mus musculus]; 0.000056 mM for 3-phenyl-2-[[(pyridin-3-yl)methyl]sulfanyl]-6-[5-(trifluoromethyl)-3a,4,5,6,7,7a-hexahydro-1H-benzimidazol-2-yl]-5,6,7,8-tetrahydropyrido[4,3-d]pyrimidin-4(3H)-one (pH not specified in the publication, temperature not specified in the publication) [Homo sapiens]; 0.000058 mM for N-[(1S)-1-[4-[(4-tert-butylpiperidin-1-yl)methyl]phenyl]-2,2,2-trifluoroethyl]methanesulfonamide (pH not specified in the publication, temperature not specified in the publication) [Homo sapiens]; 0.00013 mM for 1-[5-[(4-methoxyanilino)sulfanyl]-2-methylphenyl]-3-phenoxypropan-2-one (pH not specified in the publication, temperature not specified in the publication) [Homo sapiens]; 0.000274 mM for N-[(1R)-1-(4-[[(2S)-2-(4-fluorophenyl)morpholin-4-yl]methyl]phenyl)ethyl]methanesulfonamide (pH not specified in the publication, temperature not specified in the publication) [Homo sapiens]; 0.000398 mM for 3-ethyl-3-methyl-2,5-dioxo-N-phenyl-2,3,4,5-tetrahydro-1H-1,4-benzodiazepine-7-sulfonamide (pH not specified in the publication, temperature not specified in the publication) [Homo sapiens]; 0.00117 mM for 2-[2-(4-tert-butylphenyl)ethyl]-N-(4-fluorophenyl)-1,2,3,4-tetrahydroisoquinoline-6-sulfonamide (pH not specified in the publication, temperature not specified in the publication) [Mus musculus]; 0.001522 mM for 2-[2-(4-tert-butylphenyl)ethyl]-N-(4-fluorophenyl)-1,2,3,4-tetrahydroisoquinoline-6-sulfonamide (pH not specified in the publication, temperature not specified in the publication) [Homo sapiens]; 0.002511 mM for 3-ethyl-3-methyl-2,5-dioxo-N-phenyl-2,3,4,5-tetrahydro-1H-1,4-benzodiazepine-7-sulfonamide (pH not specified in the publication, temperature not specified in the publication) [Mus musculus]
Names used: Mgat2 [Homo sapiens, Mus musculus]; MOGAT2 [Homo sapiens, Mus musculus]

Li, K.; Olsen, R.E. Metabolism of sn-1(3)-monoacylglycerol and sn-2-monoacylglycerol in caecal enterocytes and hepatocytes of brown trout (Salmo trutta) (2017), Lipids, 52, 61-71 .
Organisms: Salmo trutta
Substrates and products: acyl-CoA + sn-2-monoacylglycerol -> CoA + sn-1,2-diacylglycerol; sn-2-monoacylglycerol is preferred over sn-1(3)-monoacylglycerol
Source tissue: enterocyte; hepatocyte

Adachi, R.; Ishii, T.; Matsumoto, S.; Satou, T.; Sakamoto, J.; Kawamoto, T. Discovery of human intestinal MGAT inhibitors using high-throughput mass spectrometry (2017), SLAS Discov., 22, 360-365 .
Organisms: Homo sapiens
Protein: MOGAT2 (Q3SYC2)
Substrates and products: oleoyl-CoA + 2-oleoylglycerol -> CoA + 1,2-dioleoylglycerol
Inhibitors (-): 2-(4-chlorophenoxy)-N-[5-[(4-methoxyphenyl)sulfamoyl]-2-methylphenyl]acetamide (potent inhibitory activity toward human intestinal MGAT and recombinant human MGAT2, with selectivity over MGAT3. IC50 value in intestinal microsomes 0.000021 mM)
IC50: 0.000083 mM for 2-(4-chlorophenoxy)-N-[5-[(4-methoxyphenyl)sulfamoyl]-2-methylphenyl]acetamide (pH 7.5, 23°C)
Source tissue: intestine
Application: analysis (development of a MGAT enzymatic assay of human intestinal microsomes using a high-throughput mass spectrometry-based detection system)